Polyomavirus-Associated Trichodysplasia Spinulosa Involves Hyperproliferation, pRB Phosphorylation and Upregulation of p16 and p21
Polyomavirus-Associated Trichodysplasia Spinulosa Involves Hyperproliferation, pRB Phosphorylation and Upregulation of p16 and p21. Siamaque Kazem, et al. PLoS One. 2014;9(10):e108947. PMC4188587, Figure 5

An oversimplified cell-cycling scenario is shown that envisions the TSPyV LT-antigen involvement in regulation of pRB pathway activity. In a normal physiological condition, hypophosphorylated pRB is complexed with transcription factor E2F during early G1 (rest) phase of the cell cycle. When pRB is hyperphosphorylated at specific residues by Cyclin-dependent kinases (CDK) coupled to Cyclin-D1, E2F is released that activates expression of growth stimulatory genes needed for the cells to enter the S (DNA synthesis) phase. pRB phosphorylation is under tight regulation of p16ink4a and p21waf. Hypothetically, through its conserved LXCXE motif TSPyV LT-antigen interacts with pRB/E2F complex to dissociate these proteins via pRB hyperphosphorylation, resulting into S phase entry and subsequent increased expression of p16ink4a and p21waf as a negative cell cycling feedback (red arrows).

Automatic matches of the figure's words to Homo sapiens gene names (unchecked): E2F1, E2F6, E2F4, E2F8, CDKN2A, CDK4, E2F7, E2F3, E2F2, E2F5
